Pathway: 7,8-dihydroneopterin triphosphate biosynthesis
Organism: Clostridium botulinum (strain Hall / ATCC 3502 / NCTC 13319 / Type A)

Class: Cofactor biosynthesis

Sub-pathway: 7,8-dihydroneopterin triphosphate from GTP
Step 1 of 1: GTP cyclohydrolase 1, gene folE (CBO1556), UniProt A5I231, EC 3.5.4.16
  GTP + H2O = 7,8-dihydroneopterin 3'-triphosphate + formate + H(+) [RHEA:17473]
  Evidence for the pathway: by sequence model
